Automatic matches of the figure's words to Homo sapiens gene names (unchecked): FH

Caption: Estradiol availability affects the regulation of enzymes involved in tricarboxylic acid cycle activity. E2 enhances the glycolytic/pyruvate/acetyl-CoA pathway to generate electrons required for oxidative phosphorylation and ATP generation to sustain utilization of glucose as the primary fuel source.
Paper: Estrogen Deficiency and the Origin of Obesity during Menopause. Fernando Lizcano, et al. Biomed Res Int. 2014;2014:757461. PMC3964739, Figure 3
Pathway figure: Estradiol availability affects the regulation of enzymes involved in tricarboxylic acid cycle activity
